Biosynthesis of type II polyketide products (SABIO-RK pathway)

1. H+ + NADPH + O2 + Anhydrotetracycline <-> H2O + NADP+ + 12-Dehydrotetracycline
2. Aquayamycin + dTDP-beta-L-rhodinose <-> dTDP + 100-2
3. 100-2 + dTDP-beta-L-rhodinose <-> dTDP + Urdamycin G
4. Urdamycinone B + dTDP-beta-L-rhodinose <-> dTDP + 100-1
5. 104-2 + dTDP-beta-D-olivose + dTDP-beta-L-rhodinose <-> 2 dTDP + 124-1
6. Urdamycinone F + dTDP-beta-D-olivose + 2 dTDP-beta-L-rhodinose <-> 3 dTDP + Urdamycin F
7. S-Adenosyl-L-methionine + Nogalonic acid <-> H+ + S-Adenosyl-L-homocysteine + Nogalonic acid methyl ester
8. S-Adenosyl-L-methionine + Aklanonic acid <-> H+ + S-Adenosyl-L-homocysteine + Aklanonic acid methyl ester
9. S-Adenosyl-L-methionine + 4-Demethylpremithramycinone <-> H+ + S-Adenosyl-L-homocysteine + Premithramycinone
10. S-Adenosyl-L-methionine + Premithramycin A3' <-> H+ + S-Adenosyl-L-homocysteine + Premithramycin A3
   Methyltransferases (EC 2.1.1): Streptomyces argillaceus mtmMII (Q194P8)
11. 12-Deoxyaklanonic acid <-> Aklanonic acid
12. NAD+ + Reduced FMN <-> NADH + H+ + Riboflavin-5-phosphate
   FMN reductase [NAD(P)H] (EC 1.5.1.39): Bacillus subtilis nfrA2 (P94424); Paracoccus denitrificans ferA (P84468)
   With NAD(+) or NADP(+) as acceptor (EC 1.5.1): Escherichia coli hpaC (Q57501); Thermus thermophilus
   With NADH or NADPH as one donor, and incorporation of one atom of oxygen (EC 1.14.13): Pseudomonas sp. O50215
   flavin reductase (NADPH) (EC 1.5.1.30): Bacillus subtilis azr (O07529)
   phenol 2-monooxygenase (EC 1.14.13.7): Bacillus thermoglucosidasius pheA2 (Q9LAG2)
   flavin reductase (NADH) (EC 1.5.1.36): Acinetobacter baylyi tgnA (Q6F9F5)
13. 2-Decarboxytetrangomycin <-> CO2 + Tetrangomycin
14. 2-Decarboxytetrangomycin <-> Fridamycin E
15. 100-1 + dTDP-beta-D-olivose <-> dTDP + Urdamycin B
16. Urdamycin G + dTDP-beta-D-olivose <-> dTDP + Urdamycin A
17. Premithramycinone + dTDP-beta-D-olivose <-> dTDP + Premithramycin A1
18. Premithramycin A3 + 2 dTDP-beta-D-olivose <-> 2 dTDP + Premithramycin B
19. Dehydrorabelomycin <-> Phenanthroviridone aglycon
20. Dehydrorabelomycin <-> Kinobscurinone
21. epsilon-Rhodomycinone + dTDP-beta-L-daunosamine <-> dTDP + Rhodomycin D
22. (S)-DNPA <-> 5-Deoxodihydrokalafungin
23. Tetracenomycin F2 <-> Tetracenomycin F1
24. Tetracenomycin F2 <-> Tetracenomycin M
25. Premithramycin A1 + dTDP-beta-D-oliose <-> dTDP + Premithramycin A2'
26. Premithramycin A2' + dTDP-beta-D-mycarose <-> Malonate + Premithramycin A3'
27. Nogalonic acid methyl ester <-> Dihydro-NAME
28. Nogalonic acid methyl ester <-> Auraviketone
29. Aklanonic acid methyl ester <-> Aklaviketone
30. Tetrangomycin <-> Tetrangulol
31. Tetrangomycin <-> Rabelomycin
32. Tetrangomycin <-> 104-1
33. Tetrangomycin <-> Urdamycinone B
34. Premithramycin B <-> Mithramycin
35. Phenanthroviridone aglycon <-> Jadomycin B
36. Kinobscurinone <-> Stealthin C
37. Rhodomycin D <-> 10-Carboxy-13-deoxycarminomycin
38. 5-Deoxodihydrokalafungin <-> Dihydrokalafungin
39. Tetracenomycin F1 <-> Tetracenomycin D3
40. Tetracenomycin F1 <-> Decarboxytetracenomycin F1
41. Tetracenomycin F1 <-> Tetracenomycin F1 methylester
42. Tetracenomycin F1 <-> Elloramycin A
43. Auraviketone <-> Auramycinone
44. Aklaviketone <-> Aklavinone
45. Tetrangulol <-> 8-O-Methyltetrangulol
46. Tetrangulol <-> 19-Hydroxytetrangulol
47. Urdamycinone B <-> 104-2
48. Urdamycinone B <-> Urdamycinone F
49. Stealthin C <-> Prekinamycin
50. 10-Carboxy-13-deoxycarminomycin <-> CO2 + 13-Deoxycarminomycin
51. Dihydrokalafungin <-> Actinorhodine
52. Dihydrokalafungin <-> Medermycin
53. Tetracenomycin D3 <-> Tetracenomycin B3
54. Tetracenomycin D3 <-> Tetracenomycin D3 methylester
55. Tetracenomycin D3 <-> Tetracenomycin D1
56. Aklavinone <-> epsilon-Rhodomycinone
57. 8-O-Methyltetrangulol <-> 19-Hydroxy-8-O-methyltetrangulol
58. 19-Hydroxytetrangulol <-> 19-Hydroxy-8-O-methyltetrangulol
59. Urdamycinone F <-> H2O + Aquayamycin
60. Prekinamycin <-> Kinamycin D
61. 13-Deoxycarminomycin <-> 13-Deoxydaunorubicin
62. 13-Deoxycarminomycin <-> 13-Dihydrocarminomycin
63. Tetracenomycin B3 <-> 8-Demethyltetracenomycin C
64. Tetracenomycin B3 <-> Tetracenomycin B2
65. Tetracenomycin B3 <-> Tetracenomycin E
66. Tetracenomycin B3 <-> Tetracenomycin B1
67. 19-Hydroxy-8-O-methyltetrangulol <-> PD116740
68. 13-Deoxydaunorubicin <-> 13-Dihydrodaunorubicin
69. 13-Dihydrocarminomycin <-> Carminomycin
70. Tetracenomycin E <-> Tetracenomycin A2
71. 13-Dihydrodaunorubicin <-> Daunorubicin
72. Carminomycin <-> Daunorubicin
73. Tetracenomycin A2 <-> Tetracenomycin C
74. Tetracenomycin A2 <-> Tetracenomycin X
75. Daunorubicin <-> Adriamycin
76. Daunorubicin <-> (13S)-13-Dihydrodaunorubicin